Regulon: MIG1 regulon
Organism: Candida albicans SC5314
Source: YEASTRACT+ (part 3 of 5)
Targets: 5328 genes: 0 with DNA binding evidence, 5328 with expression evidence, 0 with both
Sign: positive means that the factor raises the gene's expression
Systematic name: C5_02940C_A
Product: transcription factor

C2_09820W_A, C2_09870W_A, C2_09880C_A, C2_09980W_A, C2_10170C_A, C3_00010C_A, C3_00030C_A, C3_00270C_A, C3_00360W_A, C3_00390W_A, C3_00500C_A, EIS1, C3_00940W_A, C3_01230C_A, C3_01610W_A, C3_01900C_A, PMP3, C3_01940C_A, C3_01950C_A, C3_02190C_A, C3_02570W_A, C3_02770C_A, C3_02870C_A, C3_02920W_A, C3_02930W_A,
C3_03210W_A, C3_03340C_A, C3_03380W_A, C3_03530W_A, C3_03680W_A, C3_03980C_A, C3_04130W_A, C3_04170W_A, C3_04210W_A, C3_04330C_A, C3_04410C_A, C3_05320W_A, C3_05360C_A, C3_05410W_A, C3_06170C_A, C3_06350W_A, C3_06490W_A, C3_06550C_A, C3_06560W_A, C3_07280C_A, C3_07430W_A, C3_07670W_A, C3_07690C_A, C4_00050W_A, C4_00260W_A,
C4_00330C_A, C4_00420C_A, C4_00680W_A, C4_01840C_A, C4_02340W_A, C4_02460W_A, C4_02570C_A, C4_02620C_A, C4_02690W_A, C4_02720C_A, C4_02740W_A, C4_02860W_A, C4_02920W_A, C4_02930W_A, C4_03300C_A, CPD2, C4_03370C_A, C4_03460C_A, C4_03700W_A, C4_03720C_A, OMA1, C4_04560C_A, C4_04670C_A, C4_04720W_A, C4_04750W_A,
C4_04800W_A, C4_05400C_A, C4_05440C_A, SEG1, C4_05620C_A, C4_05800C_A, C4_05850C_A, C4_06420W_A, C4_06620C_A, C4_06730C_A, C4_07040W_A, C5_00100C_A, C5_00140C_A, C5_00170W_A, C5_00380W_A, C5_00790C_A, C5_01200W_A, C5_01420W_A, C5_01440C_A, C5_01880C_A, INP54, C5_01960C_A, C5_02020C_A, C5_02070C_A, C5_02220C_A,
C5_02310C_A, SRG1, C5_02680W_A, C5_03150W_A, C5_03470C_A, C5_03480C_A, C5_03490C_A, C5_03670C_A, C5_03740W_A, C5_03870C_A, C5_03960W_A, C5_04050W_A, C5_04320C_A, C5_04360C_A, C5_04470C_A, C5_04480C_A, C5_04940W_A, C5_04980W_A, C6_00250W_A, C6_00290W_A, C6_00310W_A, C6_00560W_A, C6_00700C_A, C6_00710W_A, GPX31,
C6_00980C_A, C6_01360W_A, C6_01370W_A, C6_01400W_A, PMP1, C6_01870C_A, C6_01940W_A, C6_02030C_A, CMI1, C6_02180W_A, C6_02540C_A, C6_02550W_A, C6_02640C_A, C6_02790C_A, C6_02800W_A, C6_02930W_A, C6_02940C_A, C6_03240W_A, C6_03280W_A, C6_03540W_A, C6_03590C_A, C6_03620C_A, C6_03780C_A, C6_03820C_A, C6_04110W_A,
C6_04250W_A, C6_04410C_A, C7_00350C_A, C7_00420C_A, C7_00580C_A, C7_00770W_A, KEX1, MSC3, C7_01130C_A, C7_01510W_A, C7_01680C_A, C7_01690W_A, C7_01700W_A, MCP1, C7_02220C_A, C7_02370W_A, C7_02450W_A, C7_02850W_A, C7_03240W_A, C7_03280C_A, C7_03350C_A, C7_03460W_A, C7_03500W_A, C7_03580C_A, C7_03680W_A,
C7_03970C_A, C7_03980W_A, C7_04000W_A, C7_04150W_A, C7_04160W_A, CAN2, CAP1, CCC1, CDG1, CDH1, CDR1, CDR11, CDR2, CDR4, CHA1, CHO1, CHT3, CIP1, CIRT4B, CMK1, COX13, CPA1, CPA2, CPH2, CPY1,
CRD2, CRH11, CRH12, CRM1, CRP1, CRZ2, CR_00010C_A, CR_00110W_A, CR_00160C_A, CR_00420W_A, CR_01090W_A, CR_01280C_A, CR_01350C_A, CR_01440C_A, CR_01720W_A, CR_02060W_A, CR_02260C_A, CR_02430C_A, CR_02460W_A, CR_02510W_A, CR_02620C_A, CR_03000C_A, CR_03120W_A, CR_03250C_A, CR_03520C_A,
CR_03700C_A, CR_03710C_A, CR_03730C_A, CR_03960C_A, CR_04220C_A, CR_04370W_A, CR_04490C_A, CR_04820W_A, CR_05030W_A, CR_05450C_A, CR_05540C_A, CR_05680C_A, CR_06090W_A, CR_06100C_A, CR_06550C_A, YBH3, CR_06650C_A, CR_06690C_A, CR_06820W_A, CR_06870C_A, CR_07160C_A, CR_07170W_A, CR_07190W_A, CR_07350W_A, CR_07480W_A,
CR_07830C_A, CR_07840C_A, CR_07910C_A, CR_07920W_A, CR_08040W_A, CR_08080W_A, CR_08550W_A, CR_08650C_A, CR_08710W_A, CR_08720W_A, CR_08880C_A, CR_08900C_A, SLP3, CR_09040W_A, CR_09070C_A, CR_09090C_A, CR_09100C_A, CR_09140C_A, CR_09150W_A, CR_09490W_A, CR_09580C_A, CR_09700W_A, CR_09930W_A, CR_09940W_A, CR_10000C_A,
CR_10140W_A, CR_10500C_A, CR_10600C_A, CR_10770W_A, CSC25, CSH1, CSP37, CTA4, CTM1, CUP1, CUP5, CUP9, CWH41, CWH43, CYC1, CYP5, CYR1, CZF1, DAC1, DAL5, DAL8, DBR1, DFG16, DFG5, DNM1,
DOA1, DUG3, DUR7, ECM14, ECM4, ECM7, EFG1, EHT1, ELC1, EMP46, ENA21, END3, ENG1, EXG2, FAR1, FCA1, FET34, FGR22, FGR24, FGR27, FGR41, FLC2, FLC3, FLU1, FMP45,
FRE30, FRE7, FTR2, FUR4, GAD1, GAL10, GAL4, GAP1, GAP5, GCS1, GCV1, GCV2, GCV3, GIS2, GLC7, GLO2, GLX3, GNP1, GOR1, GPD2, GPX1, GPX2, GST2, GWT1, GYP7,
HAL9, HAP42, HEM4, HEX1, HEX3, HGC1, HGT20, HGT8, HHT1, HMO1, HMX1, HOL4, HRR25, HSM3, HSP21, HSP30, HSP78, HYR3, IAH1, IDH1, IDH2, IFD6, IFF4, IFF6, IHD1,
IME2, IRO1, ISA1, ISA2, ISN1, IST2, ISU1, KAP120, KGD1, KNS1, KOG1, KRE6, LAB5, LEM3, LIG4, LIP1, LPI9, LYP1, MAF1, MAL2, MAL31, MCR1, MDG1, MDH1-1, MDM34,
MEC3, MET13, MET2, MET28, MHP1, MIF2, MIG1, MIM1, MIS11, MKK2, MNN4, MNN45, MOH1, MSN5, MTW1, MUM2, NAG6, NAT5, NBP35, NCE102, NCR1, NDE1, NDH51, NHX1, NRG1,
NSP1, NUO2, NUP159, OBPA, OCA6, OPI3, ORF298, ORM1, OYE23, OYE32, PCL5, PDE2, PDR6, PDX3, PEP12, PEP8, PET9, PEX11, PEX17, PEX5, PGA26, PGA38, PGA49, PGA62, PHHB,
PHM7, PHO91, PIKA, PIR1, PKH2, PLB5, PLC2, PLD1, PMC1, PNC1, PNG2, POR1, POT1-2, PPR1, PRB1, PRC2, PRC3, PRM1, PRR2, PSA2, PSD2, PST3, PTC1, PTK2, PTP2,
PUT1, QCR2, QDR2, RAD16, RAD59, RAP1, RAS2, RBD1, RBR3, RBT1, RCK2, RCT1, RFC1, RGD3, RIM101, RIM11, RIM20, ROA1, RPN4, RTA2, RTA3, RTG1, RTG3, RTS1, SAC6,
SAL6, SAP10, SAP9, SCR1, SCW11, SEC9, SEF2, SEH1, SER33, SFH5, SFT2, SGA1, SHA3, SHM2, SIS1, SKO1, KER1, SLY41, SMD3, SMF12, SNF1, SNG4, SNO1, SNQ2, SNZ1,
SOD1, SOD6, SOU1, SOU2, SPL1, SPO1, SPO72, SRR1, SSN3, SST2, SSY1, STE11, STE4, STF2, STP4, STR2, SUA71, SUC1, SUI1, SUR7, SWD1, SYN8, SYS1, TERT, TES1,
THI20, THI4, THI6, TOK1, TPO3, TPS2, TRX1, TUS1, TVP18, TYE7, UBC15, UBC8, UFE1, URK1, VAC8, VMA13, VPS24, VPS70, WBP1, WH11, XOG1, YAK1, YCF1, YCP4, YDC1,
YIM1, YKU80, YMX6, YOR1, YPT1, YPT52, YTH1, YWP1, ZCF2, ZCF38, ZCF9

RNA-seq analysis - WT vs TF Deletion (indirect evidence; PMID 28877970). Strain SC5314. Condition: Grown in YPD media at 37 °C in a shaking incubator at 150 rpm. Stock cultures were preserved in 35% glycerol and maintained at −80 °C. Acetic acid was added to freshly relaunched overnight cultures, diluted down to an optical density at 600 nm of 0.1. Transcription factor gene deletion. Genes positively regulated (1853):
AAT21, ABG1, ABP1, ABZ1, ACB1, ACC1, ACE2, ACF2, ACO1, ACS1, ACS2, ACT1, ADAEC, ADP1, ADR1, AGE1, AGE2, AGE3, AGM1, AGO1, AHA1, AHP1, AHP2, AHR1, AKL1,
AKR1, ALG2, ALG5, ALG6, ALG8, ALG9, ALI1, ALK2, AMN1, AMS1, ANP1, APA2, APC1, APE2, APE3, APL2, APL4, APM1, APM4, ARC1, ARC15, ARC18, ARC19, ARC35, ARC40,
ARF1, ARG83, ARH2, ARL3, ARO10, ARO7, ARO80, ARP1, ARP2, ARP3, ARP4, ARP8, ARP9, ASE1, ASH1, ASK1, ASR1, ATC1, ATO2, ATP1, ATP16, ATP2, AUR1, AXL1, AYR1,
BBC1, BCR1, BCY1, BEM1, BEM3, BET2, BFA1, BGL22, BIG1, BMH1, BMT6, BMT8, BNA4, BNI4, BNR1, BPH1, BRG1, BRO1, BUB3, BUD2, BUD6, BUD7, BZZ1, C1_00020C_A, C1_00030C_A,
C1_00090W_A, C1_00100C_A, C1_00320W_A, C1_00330C_A, C1_00420W_A, C1_00510W_A, C1_00530C_A, C1_00570C_A, C1_00580W_A, C1_00630W_A, C1_00790W_A, C1_00810W_A, GEM1, C1_00920W_A, C1_00970W_A, C1_01010W_A, TSC13, C1_01080W_A, GAC1, C1_01190C_A, C1_01300W_A, C1_01360C_A, C1_01400C_A, C1_01460W_A, C1_01540W_A,
C1_01710W_A, C1_02000W_A, C1_02020W_A, C1_02060W_A, ATG5, C1_02210W_A, C1_02240W_A, C1_02290C_A, C1_02320C_A, C1_02370C_A, C1_02380C_A, C1_02410C_A, C1_02440C_A, C1_02500W_A, C1_02510W_A, C1_02720W_A, C1_02740C_A, RSC2, C1_02760W_A, C1_02780W_A, C1_02830W_A, TCB3, C1_03150C_A, C1_03270W_A, ARP7,
C1_03360W_A, C1_03430W_A, SIP3, C1_03490W_A, C1_03540C_A, C1_03600W_A, C1_03690W_A, C1_03720C_A, C1_03940W_A, C1_04030W_A, C1_04200C_A, C1_04280C_A, C1_04340C_A, C1_04470C_A, C1_04560W_A, C1_04580C_A, C1_04590W_A, C1_04640W_A, C1_04700C_A, C1_04780C_A, C1_04860W_A, C1_04910C_A, C1_04930C_A, C1_04990C_A, C1_05100W_A,
C1_05120W_A, C1_05160C_A, C1_05370C_A, C1_05490C_A, C1_05670W_A, RSC9, C1_05930C_A, C1_05950C_A, C1_06120C_A, C1_06190C_A, C1_06200W_A, C1_06270W_A, C1_06350W_A, C1_06360W_A, C1_06420C_A, C1_06500W_A, C1_06600W_A, NAA20, C1_06670W_A, C1_06700W_A, C1_06720C_A, C1_06970C_A, C1_07100C_A, C1_07260C_A, C1_07340W_A,
C1_07440W_A, C1_07590C_A, C1_07780W_A, ECO1, C1_07840W_A, C1_08150C_A, SFH1, OSH2, C1_08340C_A, C1_08350C_A, C1_08390C_A, C1_08470W_A, YPK1, C1_08680C_A, C1_09020W_A, C1_09060C_A, C1_09070W_A, MNN47, C1_09210C_A, C1_09220W_A, EFR3, C1_09610W_A, C1_09620C_A, C1_09780C_A, C1_09940W_A,
C1_09950C_A, C1_09980C_A, C1_10090C_A, C1_10140C_A, C1_10190W_A, C1_10230C_A, C1_10240C_A, C1_10320W_A, C1_10350C_A, C1_10410W_A, C1_10500W_A, C1_10540C_A, C1_10560C_A, TCB1, C1_10690W_A, C1_10710C_A, C1_10820C_A, C1_10840C_A, C1_10890C_A, C1_11010C_A, C1_11020W_A, C1_11110C_A, C1_11120C_A, C1_11200W_A, C1_11250W_A,
C1_11270W_A, C1_11290W_A, C1_11600W_A, C1_11620W_A, C1_11670W_A, C1_11720W_A, C1_11730W_A, C1_11740W_A, C1_11760C_A, C1_11770C_A, C1_11860W_A, C1_11910W_A, C1_11920W_A, C1_11930W_A, C1_11960C_A, CWP419, C1_12170C_A, C1_12180C_A, C1_12400C_A, C1_12430W_A, C1_12540W_A, C1_12580W_A, MMS2, C1_12700W_A, C1_12710C_A,
C1_12740W_A, C1_12830C_A, C1_12860C_A, C1_12870C_A, C1_12880C_A, C1_12900W_A, C1_12920C_A, C1_13180W_A, C1_13190W_A, C1_13250W_A, C1_13260W_A, C1_13270W_A, CGA1, C1_13590W_A, C1_13600W_A, C1_14060W_A, C1_14090W_A, C1_14170W_A, C1_14200W_A, RSC8, C1_14250C_A, C1_14430C_A, C1_14450C_A, C1_14520W_A, C1_14550C_A,
C1_14560C_A, C1_14580C_A, C2_00060C_A, C2_00110W_A, C2_00190C_A, C2_00220C_A, C2_00230W_A, C2_00290W_A, C2_00400C_A, C2_00420W_A, C2_00490W_A, C2_00510W_A, C2_00590W_A, C2_00630C_A, C2_00740C_A, C2_00770W_A, RSC4, C2_00880W_A, C2_00920W_A, C2_00940W_A, VPS54, C2_01310W_A, C2_01340W_A, ENT2, C2_01460C_A,
C2_01530C_A, C2_01650W_A, C2_01660C_A, C2_01750C_A, C2_01900C_A, C2_01920C_A, C2_01930C_A, C2_02000W_A, C2_02020W_A, C2_02040W_A, C2_02050C_A, C2_02090W_A, C2_02190C_A, C2_02260W_A, C2_02410W_A, C2_02500W_A, C2_02670C_A, C2_02720W_A, C2_02840C_A, C2_03150C_A, C2_03260W_A, C2_03340W_A, C2_03410W_A, C2_03460C_A, C2_03530W_A,
C2_03800C_A, C2_03890W_A, C2_03900C_A, C2_03970W_A, C2_04110W_A, RIM111, CWR1, C2_04410W_A, C2_04500W_A, C2_04620W_A, C2_04740C_A, C2_04750W_A, C2_04780W_A, C2_04850C_A, C2_04870C_A, C2_05170W_A, C2_05220C_A, C2_05400W_A, C2_05530C_A, ECS2, C2_05560W_A, C2_05580W_A, C2_05640W_A, OSH4, C2_05770W_A,
C2_05800C_A, C2_06030W_A, C2_06280C_A, YHC1, C2_06320W_A, C2_06430C_A, C2_06490W_A, CIS302, C2_06570C_A, SKY2, C2_06620W_A, C2_06770W_A, C2_07010W_A, SNF12, C2_07140W_A, C2_07290W_A, C2_07390C_A, C2_07510W_A, C2_07630C_A, C2_07640W_A, C2_07650C_A, C2_07980W_A, C2_08030W_A, YCK22, C2_08450W_A,
C2_08540C_A, C2_08620W_A, C2_08630C_A, C2_08770C_A, C2_08850C_A, C2_08910C_A, C2_08920W_A, C2_09000C_A, C2_09030W_A, C2_09040W_A, C2_09050C_A, C2_09240C_A, C2_09250W_A, RHA1, C2_09560C_A, C2_09570C_A, C2_09620W_A, C2_09630C_A, C2_09650W_A, C2_09690C_A, C2_09710C_A, C2_09760W_A, C2_09780C_A, C2_09910C_A, C2_09930W_A,
C2_09960W_A, C2_09970C_A, C2_09980W_A, C2_10010C_A, C2_10050W_A, C2_10060C_A, UBP8, C2_10160W_A, C2_10200W_A, C2_10630W_A, C2_10670W_A, C2_10680W_A, C2_10700C_A, C2_10720C_A, C2_10850C_A, C2_10860C_A, C2_10870W_A, C3_00010C_A, C3_00030C_A, C3_00050C_A, C3_00120W_A, C3_00130C_A, C3_00140W_A, C3_00150W_A, C3_00160C_A,
C3_00270C_A, C3_00390W_A, C3_00440W_A, C3_00630W_A, C3_00680C_A, C3_00730W_A, EIS1, C3_00910W_A, NDU1, C3_01070C_A, C3_01210C_A, C3_01260C_A, C3_01510W_A, C3_01540W_A, C3_01570W_A, C3_01590W_A, C3_01610W_A, C3_01720C_A, C3_01820W_A, PMP3, C3_01950C_A, C3_02030W_A, C3_02090C_A, C3_02120W_A, C3_02140C_A,
PSP2, C3_02290W_A, C3_02340W_A, STH1, C3_02620C_A, C3_02710W_A, C3_02720W_A, C3_02770C_A, NSG2, C3_02920W_A, BET5, C3_03080W_A, C3_03100C_A, C3_03150W_A, C3_03160C_A, DNF1, C3_03270W_A, MSL5, C3_03380W_A, C3_03410C_A, C3_03430C_A, C3_03440C_A, C3_03540W_A, PHB12, C3_03680W_A,
QCR6, C3_04360W_A, C3_04410C_A, C3_04420W_A, C3_04440C_A, C3_04460W_A, C3_04590W_A, C3_04780C_A, C3_04800C_A, C3_04810C_A, C3_04920C_A, C3_05020W_A, C3_05090C_A, C3_05320W_A, C3_05330C_A, RTK1, C3_05510W_A, C3_05850W_A, C3_05990C_A, C3_06150W_A, C3_06280W_A, C3_06440W_A, C3_06550C_A, C3_06610W_A, C3_06670C_A,
C3_06690C_A, C3_06710W_A, C3_06750W_A, C3_06810W_A, C3_06860C_A, C3_06940W_A, C3_06950W_A, C3_06990W_A, C3_07050W_A, C3_07100C_A, C3_07170C_A, C3_07350W_A, C3_07490W_A, HIR3, C3_07770C_A, C3_07910W_A, C3_07920W_A, C3_07930C_A, VMA6, C4_00060W_A, C4_00070C_A, C4_00080C_A, C4_00100C_A, C4_00190W_A, C4_00320C_A,
C4_00380W_A, C4_00420C_A, C4_00500W_A, MMM1, C4_00590C_A, C4_00680W_A, C4_00710W_A, YPP1, C4_00860C_A, C4_00950C_A, C4_01020C_A, C4_01280C_A, C4_01300W_A, C4_01310W_A, C4_01430C_A, C4_01460C_A, C4_01510W_A, C4_01660W_A, C4_01710C_A, C4_01720C_A, C4_01760W_A, C4_01830C_A, C4_01840C_A, C4_01910W_A, C4_01950W_A,
C4_01960C_A, C4_02160C_A, C4_02330C_A, C4_02400C_A, C4_02420C_A, C4_02460W_A, PRE7, C4_02570C_A, C4_02620C_A, C4_02690W_A, C4_02860W_A, C4_02950C_A, C4_03050C_A, C4_03090W_A, DNF3, C4_03130W_A, C4_03190W_A, C4_03200C_A, C4_03290W_A, C4_03300C_A, C4_03320W_A, AIF1, C4_03370C_A, C4_03460C_A, C4_03560W_A,
C4_03760W_A, C4_03810W_A, C4_03850W_A, C4_03860C_A, C4_03870C_A, C4_03930C_A, C4_04120C_A, C4_04140W_A, C4_04190C_A, C4_04280C_A, C4_04330C_A, SAK1, C4_04510W_A, C4_04600C_A, C4_04650W_A, C4_04660C_A, C4_04750W_A, C4_04800W_A, C4_04870C_A, C4_04980W_A, C4_05080C_A, C4_05180C_A, PIS1, C4_05360C_A, C4_05380C_A,
C4_05390W_A, SEG1, C4_05620C_A, C4_05810W_A, C4_05860W_A, C4_05890W_A, MZT1, C4_06160W_A, C4_06240W_A, C4_06280C_A, TCA17, C4_06470W_A, C4_06650W_A, C4_06740C_A, C4_06770W_A, C4_06810C_A, C4_06860C_A, C4_07200C_A, C4_07210W_A, C5_00040C_A, C5_00050W_A, C5_00060C_A, C5_00080C_A, C5_00090C_A, C5_00100C_A,
C5_00150C_A, C5_00170W_A, C5_00330C_A, C5_00390C_A, C5_00400C_A, C5_00510W_A, C5_00610C_A, C5_00760W_A, C5_00840W_A, C5_01070C_A, C5_01230C_A, C5_01290C_A, C5_01300C_A, C5_01350W_A, C5_01410C_A, C5_01440C_A, C5_01590W_A, C5_01870W_A, C5_01880C_A, C5_01890W_A, C5_01900C_A, INP54, C5_02040W_A, DOP1, C5_02140C_A,
C5_02210W_A, PRE4, C5_02310C_A, C5_02320C_A, SRG1, C5_02390C_A, C5_02410C_A, C5_02450W_A, C5_02500C_A, C5_02510C_A, C5_02560C_A, C5_02640W_A, C5_02730C_A, HIR2, C5_02850W_A, C5_03100C_A, C5_03120W_A, C5_03140C_A, C5_03150W_A, C5_03490C_A, C5_03650C_A, C5_03830C_A, C5_03930C_A, C5_03950W_A, C5_03960W_A,
C5_04180W_A, C5_04260W_A, C5_04300C_A, C5_04320C_A, C5_04330W_A, C5_04410C_A, C5_04420W_A, C5_04470C_A, C5_04550W_A, C5_04640C_A, C5_04870W_A, C5_04950C_A, C5_05000C_A, C5_05020C_A, C5_05040W_A, MSS2, C5_05200C_A, COR1, C5_05240C_A, PSY4, C5_05360C_A, C5_05440C_A, C5_05510C_A, C6_00080C_A, C6_00180C_A,
C6_00190W_A, C6_00210W_A, C6_00240C_A, C6_00250W_A, C6_00270W_A, C6_00310W_A, C6_00430C_A, C6_00500C_A, C6_00540W_A, C6_00560W_A, C6_00700C_A, C6_00710W_A, C6_00760W_A, C6_00890W_A, AIP5, C6_01050W_A, C6_01200W_A, C6_01210W_A, C6_01370W_A, C6_01380C_A, C6_01460C_A, C6_01490C_A, C6_01560W_A, C6_01590W_A, C6_01750C_A,
C6_01780C_A, C6_01880W_A, C6_01950C_A, C6_02030C_A, C6_02110W_A, C6_02140W_A, C6_02180W_A, C6_02190C_A, C6_02200C_A, C6_02470W_A, C6_02530C_A, VPS9, C6_02650C_A, C6_02720C_A, C6_02790C_A, C6_02980C_A, C6_03040C_A, C6_03050C_A, C6_03300C_A, C6_03370W_A, C6_03430C_A, C6_03460W_A, C6_03470W_A, C6_03520C_A, C6_03550C_A,
CCZ1, C6_03620C_A, C6_03740W_A, PHO80, C6_03820C_A, C6_03960W_A, C6_03990C_A, C6_04100W_A, C6_04110W_A, C6_04120C_A, C6_04250W_A, C6_04280W_A, C6_04290W_A, C6_04340W_A, C6_04370W_A, C6_04550C_A, C6_04560W_A, C6_04650W_A, C7_00010C_A, C7_00060C_A, C7_00140C_A, C7_00190W_A, C7_00300W_A, C7_00340C_A, C7_00350C_A,
C7_00380W_A, C7_00420C_A, CTR9, C7_00580C_A, C7_00590W_A, C7_00610C_A, C7_00630C_A, INP52, C7_00760C_A, C7_00790W_A, C7_00830C_A, C7_00920C_A, C7_01000C_A, MSC3, MDM12, C7_01230C_A, C7_01280C_A, C7_01510W_A, C7_01700W_A, C7_01710W_A, C7_01740C_A, C7_01930C_A, C7_01960W_A, C7_02310C_A, C7_02450W_A,
C7_02470C_A, C7_02530C_A, C7_02660C_A, C7_02850W_A, C7_03030W_A, C7_03160W_A, C7_03240W_A, C7_03370C_A, C7_03410C_A, C7_03650W_A, C7_03660C_A, C7_03780C_A, C7_03820C_A, C7_03830C_A, C7_03970C_A, C7_03980W_A, C7_04000W_A, SSQ1, C7_04170W_A, C7_04240C_A, C7_04280C_A, C7_04310C_A, C7_04340C_A, CAF16, CAK1,
CAM1, CAN3, CAP4, CAR2, CAS1, CAS5, CAT2, CBF1, CBK1, CBR1, CCE1, CCH1, CCR4, CCT3, CDC10, CDC11, CDC12, CDC20, CDC21, CDC23, CDC24, CDC28, CDC3, CDC37, CDC39,
CDC4, CDC42, CDC48, CDC50, CDC53, CDC55, CDC68, CDC73, CDS1, CET1, CEX1, CGR1, CHA1, CHC1, CHO1, CHS1, CHS2, CHS5, CHS6, CHT3, CIRT4B, CKS1, CLA4, CLC1, CMK2,
CMP1, COF1, COG4, COQ4, COQ6, COX15, COX4, CPH2, CPR6, CRC1, CRH11, CRM1, CRN1, CR_00010C_A, CR_00060C_A, CR_00110W_A, CR_00130C_A, CR_00220W_A, CR_00230W_A, CR_00280C_A, CR_00290W_A, CR_00350W_A, CR_00370W_A, CR_00470W_A, CR_00600C_A,
CR_00690C_A, CR_00700W_A, CR_00750C_A, CR_00820C_A, CR_00870C_A, CR_00880W_A, CR_00890C_A, CR_00990W_A, CR_01080W_A, CR_01130W_A, CR_01180W_A, CR_01280C_A, CR_01810C_A, CR_01820W_A, FRK1, CR_02270C_A, CR_02300C_A, CR_02380C_A, CR_02390W_A, CR_02510W_A, CR_02630C_A, CR_02680W_A, CR_02690W_A, CR_02770C_A, CR_02800C_A,
CR_02880W_A, CR_02930W_A, CR_03000C_A, CR_03020C_A, CR_03130W_A, CR_03180W_A, CR_03250C_A, CR_03410W_A, CR_03470W_A, CR_03520C_A, CR_03530W_A, CR_03600C_A, CR_03620C_A, CR_03640C_A, CR_03730C_A, CR_03870W_A, TAF12L, CR_03960C_A, CR_04020C_A, SEC63, CR_04120C_A, CR_04230W_A, CR_04280C_A, CR_04350C_A, CR_04390C_A,
CR_04450C_A, CR_04460C_A, CR_04490C_A, CR_04680C_A, CR_04730W_A, CR_04850C_A, CR_04860C_A, CR_04880W_A, CR_05030W_A, BIR1, SAP155, CR_05210W_A, CR_05310W_A, CR_05330W_A, CR_05360C_A, CR_05440W_A, CR_05460W_A, CR_05500C_A, CR_05540C_A, CR_05560W_A, CR_05680C_A, CR_05700C_A, CR_05710C_A, MDM36, CR_05760C_A,
CR_05980W_A, CR_06010W_A, CR_06030C_A, CR_06040W_A, CR_06070W_A, CR_06140W_A, CR_06170W_A, CR_06250W_A, CR_06260W_A, CR_06290C_A, CR_06430W_A, HRD1, CR_06530W_A, YBH3, CR_06690C_A, CR_06820W_A, ORC5, CR_07120C_A, CR_07190W_A, CR_07230W_A, CR_07350W_A, CR_07460C_A, CR_07570W_A, CR_07640C_A, CR_07660C_A,
CR_08040W_A, CR_08050C_A, CR_08110W_A, CR_08130W_A, CR_08170C_A, CR_08260C_A, CR_08270W_A, CR_08280W_A, CR_08290W_A, CR_08300C_A, CR_08330W_A, CR_08420W_A, CR_08430W_A, CR_08440W_A, CR_08550W_A, CR_08610W_A, CR_08640C_A, CR_08650C_A, CR_08670C_A, CR_08710W_A, CR_08900C_A, CR_08920W_A, SLP3, CR_09040W_A, CR_09070C_A,
CR_09090C_A, CR_09140C_A, CR_09150W_A, CR_09230C_A, CR_09330C_A, UBC7, CR_09490W_A, CR_09500C_A, CR_09510C_A, STU2, CR_09580C_A, CR_09590W_A, CR_09620C_A, CR_09930W_A, CR_10020C_A, CR_10040W_A, CR_10130W_A, CR_10140W_A, CR_10190C_A, CR_10290C_A, CR_10500C_A, CR_10510W_A, VPS3, CR_10600C_A, CR_10800C_A,
CSC25, CSE4, CSH3, CSP37, CST20, CTA2, CTA24, CTA26, CTA3, CTA8, CUE5, CUP5, CWH41, CWH43, CWH8, CYB2, CYB5, CYK3, CYP1, CYP5, CYR1, CYT1, DAK2, DAL52, DAO1,
DAP1, DBF2, DBP5, DCK2, DCP2, DDR48, DFG10, DFG16, DHH1, DIT1, DNM1, DOA1, DOS2, DPB4, DPM1, DPM2, DPP1, DPP2, DPS1-1, DSE1, DSL1, DYN1, ECI1, ECM14, ECM21,
ECM22, ECM33, ECM38, ECM4, ECM7, EDC3, EFG1, EGD2, EMP24, EMP46, EMP70, ENA21, END3, ENG1, ENT3, EPL1, ERD1, ERG1, ERG10, ERG11, ERG12, ERG13, ERG2, ERG20, ERG24,
ERG25, ERG251, ERG26, ERG27, ERG28, ERG3, ERG4, ERG5, ERG6, ERG7, ERG8, ERG9, ERP5, ERV25, ERV29, ERV46, ESP1, EST3, ETR1, EXO70, EXO84, FAA4, FAB1, FAD1, FAS1,
FAS2, FAV2, FCR1, FEN12, FESUR1, FGR17, FGR24, FGR29, FGR32, FGR34, FGR38, FGR41, FGR42, FGR43, FGR44, FGR6-1, FGR6-10, FGR6-4, FKH2, FLC2, FLO8, FMO1, FOL1, FOX2, FRP3,
FUM11, GAD1, GAL4, GBP2, GCF1, GCN1, GCN2, GCV1, GCV3, GDB1, GDI1, GEA2, GFA1, GGA2, GIG1, GIM5, GIT2, GIT3, GLC3, GLC7, GLE2, GLK1, GLK4, GLO1, GLO2,
GLO3, GLT1, GLX3, GNA1, GND1, GPA2, GPH1, GPI1, GPI2, GPI7, GPR1, GPX2, GPX3, GRP2, GSG1, GSH2, GSL1, GSL2, GSY1, GTR1, GUP1, GUS1, GVP36, GWT1, GYP1,
GYP2, GYP7, HAC1, HAP42, HAT1, HAT2, HCH1, HEM13, HEM14, HEM15, HEM4, HET1, HGT18, HGT3, HGT4, HGT5, HHO1, HMG1, HMI1, HMO1, HMS1, HNT1, HOG1, HOM6, HOS1,
HOS3, HRT2, HSM3, HSP104, HSP60, HSP70, HSP78, HSP90, HST7, HTS1, HXK1, HXK2, HYM1, HYR3, HYR4, HYU1, IDI1, IDP1, IFA14, IFF5, IFI3, IFU5, ILV5, IML2, INN1,
INO4, INP51, IPK2, IPP1, IQG1, IRE1, IRO1, ISC1, ISN1, IST1, IST2, ITS2, JAB1, JEM1, KAP120, KAR2, KAR9, KEL1, KEM1, KIC1, KIN2, KIP2, KIS1, KIS2, KNS1,
KOG1, KRE5, KSP1, KSR1, LAB5, LAG1, LAP4, LAP41, LAT1, LCB2, LEM3, LEU2, LHS1, LIG4, LIP5, LIP6, LIP8, LKH1, LMO1, LPG20, LPT1, LSP1, LTE1, LYS142, LYS5,
MAF1, MAK32, MBP1, MCA1, MCI4, MCM1, MCR1, MSC7, MCT1, MDG1, MDH1-3, MDJ1, MDL1, MDS3, MED1, MED10, MED11, MED14, MED15, MED16, MED18, MED19, MED20, MED21, MED4,
MED7, MED9, MET18, MFG1, MHP1, MID1, MIG1, MIS11, MIT1, MKC1, MLP1, MMD1, MNL1, MNN12, MNS1, MON2, MPT5, MRP8, MSB1, MSI3, MSN5, MSO1, MSS11, MSS4, MTR10,
MUM2, MUQ1, MVD, MYO1, MYO2, MYO5, NAB3, NAG6, NAT5, NCE102, NCP1, NCR1, NDE1, NDH51, NHX1, NIF3, NIP100, NIT2, NIT3, NMT1, NOT5, NPL4, NPR2, NPT1, NRG1,
NRP1, NSP1, NTF2, NUC2, NUO1, NUP159, NUP82, OBPA, OCA1, OCA6, OCH1, OFR1, OLE1, OPI3, ORC1, ORC3, ORC4, ORF298, OSH3, OSM1, OSM2, OST1, PAD1, PAN1, PAP1,
PCL7, PCT1, PDA1, PDB1, PDI1, PDR6, PDX1, PEP1, PEP3, PEP7, PEX12, PEX17, PEX19, PEX2, PEX22, PEX6, PEX7, PEX8, PFK2, PGA18, PGA23, PGA38, PGA4, PGA43, PGA45,
PGA49, PGA53, PGA54, PGA59, PGA63, PGI1, PGM2, PHB1, PHM7, PHO113, PHO114, PHO23, PHO4, PHO85, PHO86, PIKA, PIKALPHA, PIL1, PIN4, PIR32, PKC1, PKH2, PKH3, PLB2, PLB4.5,
PLC1, PLD1, PMC1, PMI1, PMR1, PMS1, PMT1, PMT2, PMT4, PMT5, PMT6, PNP1, POB3, POM152, POP2, POR1, POS5, POX1, PPG1, PPH21, PPS1, PRA1, PRC2, PRD1, PRE10,
PRE2, PRE5, PRE6, PRE9, PRK1, PRP13, PRR2, PSA2, PSD1, PSD2, PST1, PST3, PTC1, PTC4, PTC5, PTC6, PTP3, PTR3, PUF3, PUP1, PUP2, PXA1, PXA2, QCR2, RAD1,
RAD14, RAD23, RAD50, RAD57, RAD9, RAM1, RAM2, RAP1, RAS1, RBF1, RBK1, RBP1, RBR3, RBT1, RCA1, RCK2, RCN1, RCT1, RDI1, RDN18, RDN25, REG1, RET2, RFC1, RGA2,
RGD1, RGD3, RGT1, RHD1, RHO3, RIB4, RIB5, RIC1, RIM1, RIM101, RIM11, RIM13, RIM15, RIM20, RNA1, ROB1, ROT2, RPB7, RPD31, RPG1A, RPM2, RPN10, RPN2, RPN6, RPN7,
RPN8, RPO21, RPP0, RPP1B, RPT4, RPT5, RRD1, RSP5, RSR1, RTA2, RTG1, RTG3, RTS1, RTT109, RVS161, RVS162, RVS167, RXT3, SAC1, SAC6, SAH1, SAM51, SAP8, SAP9, SAP98,
SAR1, SBA1, SBP1, SCL1, SCT1, SCT2, SDH12, SDH2, SDS22, SDS24, SEC1, SEC10, SEC12, SEC13, SEC15, SEC18, SEC21, SEC22, SEC23, SEC24, SEC26, SEC27, SEC3, SEC34, SEC4,
SEC5, SEC6, SEC61, SEC65, SEC7, SEC8, SEC9, SEH1, SEP7, SET3, SFT1, SGA1, SGS1, SGT1, SGT2, SHA3, SHP1, SIN3, SIS1, SIW14, SKI2, SKI3, SKI8, SKO1, SLA1,
SLA2, SLC1, KER1, SLP2, SLR1, SMC2, SMI1, SMI1B, SMP2, SNF1, SNF2, SNF4, SNF5, SNG3, SNG4, SNL1, SNO1, SOD1, SOD6, SOL3, SPC3, SPF1, SPS20, SPT20, SPT23,
SPT3, SPT5, SPT7, SRB1, SRB9, SRO77, SRP101, SRP54, SRR1, SRV2, SSA2, SSC1, SSD1, SSH1, SSN6, SSO2, SSU81, STB3, STB5, STE11, STE24, STF2, STI1, STP4, STT3,
STT4, STV1, SUB2, SUN41, SUR7, SVF1, SWE1, SWI1, SYS1, TAF145, TAF60, TAL1, TAR1, TCO89, TEA1, TEF1, TEF2, TEM1, TERT, TFC4, TFG1, TFP1, TFS1, THI13, TIP1,
TIP120, TIP20, TKL1, TLG2, TLO1, TLO10, TLO11, TLO13, TLO16, TLO34, TLO4, TLO5, TLO7, TLO8, TLO9, TOR1, TPD3, TPI1, TPK2, TPM2, TPO5, TPS1, TPS2, TPS3, TRP1,
TRP99, TRS20, TRS33, TSM1, TUB1, TUB2, TUB4, TUP1, TUS1, TVP18, TYE7, UBA1, UBA2, UBP13, UFE1, UGA2, UGP1, UPC2, URA1, URA6, USO1, VAC8, VCX1, VID21, VID27,
VMA10, VMA11, VMA13, VMA2, VMA4, VMA5, VMA7, VMA8, VPH1, VPH2, VPS1, VPS11, VPS13, VPS15, VPS16, VPS2, VPS20, VPS23, VPS24, VPS33, VPS35, VPS41, VPS51, VPS52, VPS53,
VRP1, VTC3, VTC4, VTI1, WAL1, WBP1, WOR2, XOG1, YAF9, YAK1, YCP4, YDJ1, YFH1, YKE2, YPT31, YPT72, YSA1, YTH1, YUH2, YWP1, ZCF23, ZCF24, ZCF29, ZCF32, ZCF7,
ZCF8, ZDS1, ZRT2

RNA-seq analysis - WT vs TF Deletion (indirect evidence; PMID 28877970). Strain SC5314. Condition: Grown in YPM media at 37 °C in a shaking incubator at 150 rpm. Stock cultures were preserved in 35% glycerol and maintained at −80 °C. Butyric acid were added to freshly relaunched overnight cultures, diluted down to an optical density at 600 nm of 0.1. Transcription factor gene deletion. Genes positively regulated (355):
AAT21, ACO1, AFT2, AGA1, AGP2, AHR1, ALG7, ALP1, ALS1, ALS5, ALS7, ANP1, ANT1, APE2, ARR3, ATC1, ATO2, AUR1, AVT1, C1_00030C_A, C1_00580W_A, C1_01180C_A, C1_01460W_A, C1_01950C_A, C1_02470W_A,
C1_02850W_A, C1_02960C_A, C1_03490W_A, C1_04460C_A, C1_05200C_A, C1_05520W_A, C1_05890W_A, C1_05920W_A, C1_06510C_A, C1_06660W_A, C1_06920C_A, C1_07810C_A, C1_08040W_A, C1_08900W_A, C1_09220W_A, C1_09710C_A, C1_09750W_A, C1_09780C_A, C1_09910C_A, C1_10240C_A, C1_10350C_A, C1_11010C_A, C1_11140W_A, C1_11600W_A, C1_11690W_A,
C1_11890W_A, C1_12580W_A, C1_12910W_A, C1_13100W_A, C1_13820C_A, SMF13, C2_00650W_A, C2_00730C_A, C2_01450C_A, C2_02230C_A, C2_03110W_A, C2_03290W_A, C2_03530W_A, C2_05330C_A, C2_05990C_A, C2_06990W_A, C2_08090W_A, C2_08170W_A, PPR11, C2_09420W_A, C2_09800C_A, MIG2, C2_10600W_A, C2_10790C_A, C3_00010C_A,
C3_00030C_A, C3_00050C_A, C3_00400C_A, C3_00730W_A, C3_01060W_A, C3_02030W_A, C3_02690C_A, C3_03070W_A, C3_03110W_A, C3_03460C_A, C3_04590W_A, C3_04630W_A, C3_04720C_A, C3_04800C_A, C3_05110W_A, C3_05250C_A, C3_05280C_A, C3_05900W_A, C3_06520C_A, C3_06710W_A, C3_06730W_A, C3_06940W_A, C3_07030C_A, C3_07130W_A, C3_07170C_A,
C3_07550C_A, C3_07760C_A, C3_07840C_A, C4_00080C_A, C4_00690C_A, GPI14, C4_02110W_A, C4_02420C_A, C4_02460W_A, C4_02930W_A, C4_03050C_A, C4_04140W_A, C4_04400C_A, C4_04800W_A, C4_05440C_A, C4_05580C_A, C4_06370C_A, C4_06620C_A, C4_07240W_A, C5_00030W_A, C5_00140C_A, C5_01470C_A, C5_02040W_A, C5_02220C_A, C5_03260C_A,
C5_03920C_A, C5_03940C_A, C5_03960W_A, C5_04030W_A, C5_05000C_A, C5_05360C_A, C6_00080C_A, C6_00390W_A, C6_00560W_A, C6_00900C_A, PMP1, C6_01870C_A, C6_02180W_A, C6_02210W_A, C6_02290C_A, C6_02420W_A, C6_02650C_A, C6_04340W_A, C6_04370W_A, C7_00060C_A, C7_00210C_A, C7_00230W_A, C7_00630C_A, C7_01380W_A, C7_01510W_A,
C7_01680C_A, C7_02010C_A, EPT1, DOA10, C7_02920W_A, C7_03260C_A, C7_03480W_A, C7_03970C_A, C7_04310C_A, CAR1, CAR2, CAT1, CAT2, CCC1, CDC46, CDC54, CDR3, CDS1, CFL1, CFL2, CFL4, CHA1, CHO2, CIT1, CLN3,
CNT, COX15, CRC1, CR_00010C_A, CR_00040C_A, CR_00220W_A, CR_01220W_A, CR_01410C_A, BIO3, CR_04150W_A, CR_04220C_A, CR_04280C_A, CR_04760C_A, CR_04970C_A, CR_05540C_A, CR_06230W_A, CR_06500C_A, ICE2, CR_07170W_A, CR_07250C_A, CR_07700W_A, CR_07920W_A, CR_07940W_A, CR_08200C_A, CR_08440W_A,
CR_08830W_A, CR_08920W_A, CR_10170C_A, PPP1, CR_10420W_A, CR_10830C_A, CSH3, CTN3, CWH43, CYB2, DAO1, DIE2, DIP5, DOG1, DOT6, DUR3, ECM22, ECM39, EDC3, EHD3, EMC9, ENA21, ENG1, ERG24, ERG25,
ERG27, ERV29, EST1, FAA2-1, FAA21, FAR1, FBP1, FCY2, FEN1, FEN12, FET31, FET34, FLC3, FLO8, FOX2, FOX3, FRE10, FRE30, FRE7, FRP3, FTR2, GAP4, GCV2, GDT1, GIT2,
GPD1, GPX2, GRF10, GUP1, HGT14, HGT3, HGT4, HNM1, BIO5, HOL4, ICL1, ITR1, KEL1, KIS2, LIP6, MCM3, MDG1, MDH1-3, MDR1, MEA1, MEF2, MIG1, MLS1, MNN14, MNN15,
MNN22, NAG6, NBP2, NCE102, OP4, OPT8, OPY2, OSM2, PCK1, PCL1, PEX11, PEX3, PEX4, PEX6, PEX8, PGA12, PGA17, PGA25, PGA26, PGA32, PGA45, PGA53, PHM7, PHO100, PHO86,
